Organism: Pseudomonas aeruginosa PAO1
Location: Cytoplasmic
General function: metabolic process
Specific function: oxidoreductase activity

Gene Ontology
Function: oxidoreductase activity
Process: metabolic process

Protein: probable short-chain dehydrogenase (PA3277)